# Ibsp
Organism: Mus musculus
Protein name: Integrin-binding sialoprotein

Receptors in cell-cell communication lists:
1. Itgav (Integrin alpha-V): listed by Cain 2020, ConnectomeDB2025, NicheNet v1, OmniPath ligrecextra, Skelly 2018; inferred from the human pair; stimulation; PMID 9699501, 32196115
2. Itgav+Itgb3: listed by Baccin 2020, CellChatDB v2, LIANA mouse consensus; BSP signalling; ecm-receptor; KEGG: mmu04512; ecm ligand; curators' verdict: correct; PMID 16988024
3. Itgav+Itgb5: listed by Baccin 2020, CellChatDB v2, LIANA mouse consensus; BSP signalling; ecm-receptor; KEGG: mmu04512; ecm ligand; curators' verdict: correct; PMID 16988024
4. Itgb3 (Integrin beta-3): listed by ConnectomeDB2025, NicheNet v1, OmniPath ligrecextra; inferred from the human pair; stimulation; PMID 9699501, 32196115, 10785511
5. Itgb5 (Integrin beta-5): listed by ConnectomeDB2025, NicheNet v1; inferred from the human pair; PMID 9699501